Transport Outer Membrane in Shigella boydii CDC 3083-94
Subsystem of iSbBS512_1146, a genome-scale metabolic model of Shigella boydii CDC 3083-94. It holds 1 reaction and 4 genes.

1. Salmochelin S4 Fe III transport via ton system extracellular
   H+ [periplasm] + Salmochelin-S4-Fe-III [extracellular space] => H+ [cytosol] + Salmochelin-S4-Fe-III [periplasm]
   Genes: fepA and (tonB and exbD and exbB)

Genes: fepA, tonB, exbD, exbB